Candidate Homo sapiens genes, from OCR of the figure and alias matching: E2F4, SKP2, CDK6, CDK4, ORC2, MCM2, ORC3, ORC4, SMAD2, SMAD3, SMAD4, CDK2, CDC6, MDM2, PCNA, CYC1, CDK7, CDC45, CDC7, DBF4, BUB1, BUB3, MYT1, SMC3, STAG1, STAG2, CDC20

Caption: Cell cycle pathway (ecb 04110) over-represented following two strategies of sarcoid-dependent neoplastic transformation triggered by either BPV-E4 or BPV-E1^E4 transgenes. The red squares denote genes modified by BPV-E4 insert, while the blue circles indicate BPV-E1^E4 transgene-induced modifications; arrows present molecular interaction or relation, while dotted arrows show indirect link or unknown reaction.
Paper: The Induced Expression of BPV E4 Gene in Equine Adult Dermal Fibroblast Cells as a Potential Model of Skin Sarcoid-like Neoplasia. Przemysław Podstawski, et al. Int J Mol Sci. 2022 Feb;23(4):1970. PMC8877312, F3
Pathway figure: Induced Expression of BPV E4 Gene in Equine Adult Dermal Fibroblast Cells as a Potential Model of Skin Sarcoid-like Neoplasia
